OR9G9 (Homo sapiens): relations recorded in Comparative Toxicogenomics Database
Pathway Commons computed the links between genes from records about chemicals. Many just mean that two genes share a chemical or a treatment in the cited papers.

OR9G9 is affected by CGP 52608 [PMID 28238834]; aflatoxin B1 [PMID 27153756]; valproic acid [PMID 29154799].
OR9G9 is in a complex with RORA.